MNXR200014: reaction in the MetaNetX namespace

Reaction: NADH + 2 cyclohexa-1,5-diene-1-carbonyl-CoA + 8 an oxidized ferredoxin [iron-sulfur] cluster + a menaquinol = 2 benzoyl-CoA + 8 a reduced ferredoxin [iron-sulfur] cluster + a menaquinone + NAD(+)
Not balanced or not checked.
Compounds:
- NADH (MNXM10; chebi:57945), C21H27N7O14P2, charge -2, SMILES NC(=O)C1=CN([C@@H]2O[C@H](COP(=O)([O-])OP(=O)([O-])OC[C@H]3O[C@@H](N4C=NC5=C4N=CN=C5N)[C@H](O)[C@@H]3O)[C@@H](O)[C@H]2O)C=CC1
- cyclohexa-1,5-diene-1-carbonyl-CoA (MNXM1657; chebi:57374), C28H38N7O17P3S, charge -4, SMILES CC(C)(COP(=O)([O-])OP(=O)([O-])OC[C@H]1O[C@@H](N2C=NC3=C2N=CN=C3N)[C@H](O)[C@@H]1OP(=O)([O-])[O-])[C@@H](O)C(=O)NCCC(=O)NCCSC(=O)C1=CCCC=C1
- an oxidized ferredoxin [iron-sulfur] cluster (MNXM178; metacycM:Oxidized-ferredoxins), Fe2S2*8, charge 2, SMILES [*][*][Fe+3]1([*][*])[S-2][Fe+3]([*][*])([*][*])[S-2]1
- a menaquinol (MNXM736185; metacycM:Menaquinols), C16H17O2*, charge 0, SMILES [*]C/C(C)=C/CC1=C(C)C(O)=C2C=CC=CC2=C1O
- benzoyl-CoA (MNXM1363941; chebi:57369), C28H36N7O17P3S, charge -4, SMILES CC(C)(COP(=O)([O-])OP(=O)([O-])OC[C@H]1O[C@@H](N2C=NC3=C2N=CN=C3N)[C@H](O)[C@@H]1OP(=O)([O-])[O-])[C@@H](O)C(=O)NCCC(=O)NCCSC(=O)C1=CC=CC=C1
- a reduced ferredoxin [iron-sulfur] cluster (MNXM169; metacycM:Reduced-ferredoxins), Fe2S2*8, charge 1, SMILES [*][*][Fe+2]1([*][*])[S-2][Fe+3]([*][*])([*][*])[S-2]1
- a menaquinone (MNXM732747; metacycM:Menaquinones), C16H15O2*, charge 0, SMILES [*]C/C(C)=C/CC1=C(C)C(=O)C2=CC=CC=C2C1=O
- NAD(+) (MNXM8; chebi:57540), C21H26N7O14P2, charge -1, SMILES NC(=O)C1=CC=C[N+]([C@@H]2O[C@H](COP(=O)([O-])OP(=O)([O-])OC[C@H]3O[C@@H](N4C=NC5=C4N=CN=C5N)[C@H](O)[C@@H]3O)[C@@H](O)[C@H]2O)=C1
EC numbers: 1.3.1.M30

The same reaction in each source database:
- MetaCyc RXN-23386: 2 benzoyl-CoA + 8 a reduced ferredoxin [iron-sulfur] cluster + NAD+ + a menaquinone + 7 H+ => 2 cyclohex-1,5-diene-1-carbonyl-CoA + 8 an oxidized ferredoxin [iron-sulfur] cluster + NADH + a menaquinol
